Cd300lf (MGI:MGI:2442359)
Organism: Mus musculus
Type: Gene Ontology causal activity model

Annotated activities:
- Cd300lf acts causally upstream of or within osteoclast differentiation [direct assay: PMID 14662855]
- Cd300lf has protein binding; input Sirpa [physical interaction: PMID 14662855]